PEBP1: innate immunity interactions
Curated in InnateDB. Organism: Homo sapiens.

IKBKB physically interacts with PEBP1 (physical interaction). anti tag coimmunoprecipitation, fibroblast, kidney, PMID 11585904
IL7R interacts with PEBP1 (physical association). anti bait coimmunoprecipitation, CD4-positive helper T cell, PMID 20167604
MAP3K14 physically interacts with PEBP1 (physical interaction). anti tag coimmunoprecipitation, fibroblast, kidney, PMID 11585904
PEBP1 interacts with HNF1A (physical association). coimmunoprecipitation, hepatocyte, hepatoma cell line, PMID 18160415; affinity chromatography technology, PMID 18160415
PEBP1 physically interacts with ERLIN1 (physical interaction). anti tag coimmunoprecipitation, fibroblast, kidney, PMID 11585904
PEBP1 physically interacts with MAP3K7 (physical interaction). anti tag coimmunoprecipitation, fibroblast, kidney, PMID 11585904
RAF1 physically interacts with PEBP1 (physical interaction). surface plasmon resonance, PMID 17097642; anti tag coimmunoprecipitation, fibroblast, kidney, PMID 11585904; coimmunoprecipitation, PMID 14654844; pull down, PMID 10757792